Biotransformation rule bt0217: Styrene oxide -> Phenylacetaldehyde (EAWAG-BBD)

Aerobic Likelihood: Neutral
EAWAG-BBD Reaction(s):
- Styrene oxide => Phenylacetaldehyde (O=CCc1ccccc1); catalysed by styrene oxide isomerase (EC 5.3.99.7); reference: Cox HH, Faber BW, Van Heiningen WN, Radhoe H, Doddema HJ, Harder W. Appl Environ Microbiol (1996) 62(4): 1471-4.
Similarities:
bt0438: Phenylacetate --> 2-Oxepin-2(3H)-ylideneacetate
Enzymes whose known reactions match this rule in silico (enviLink): styrene-oxide isomerase (EC 5.3.99.7).